Ortholog: G protein-coupled receptor 12
KEGG ortholog K04315
Symbol: GPR12

Functional classification
KEGG Orthology (KO) > Brite Hierarchies > Protein families: metabolism > Protein phosphatases and associated proteins
KEGG Orthology (KO) > Brite Hierarchies > Protein families: signaling and cellular processes > G protein-coupled receptors
Protein phosphatases and associated proteins > Protein serine/threonine phosphatases > Phosphoprotein phosphatases (PPPs) > Protein phosphatase-1 > PP1-interacting proteins (PIPs)
G protein-coupled receptors > Rhodopsin family > Others > Orphan GPCRs / unclassified GPCRs

Genes in model organisms
Homo sapiens (human): GPR12
Mus musculus (house mouse): Gpr12
Rattus norvegicus (rat): Gpr12
Danio rerio (zebrafish): gpr185a, gpr185b, gpr12

References
Song ZH et al. Molecular cloning and chromosomal localization of human genes encoding three closely related G protein-coupled receptors. Genomics 28:347-9 (1995) PMID:8530049
